Reaction: fluorene (MNXM2827) + O2 (MNXM735438) = 1,2-dihydroxyfluorene (MNXM6579)
Mass and charge balanced.

The same reaction in each source database:
- KEGG: Fluorene + Oxygen + 2 H+ <=> 1,2-Dihydroxyfluorene
- ModelSEED: O2 + Fluorene = 1,2-Dihydroxyfluorene

Names: R05542

Source identifiers: KEGG R05542, ModelSEED rxn03831
MetaNetX MNXR109669
